EC 1.4.3.3: D-amino-acid oxidase (BRENDA) (part 13 of 19)
Reaction: a D-amino acid + H2O + O2 = a 2-oxo carboxylate + NH3 + H2O2

Specific activity:
- comparison of D-Ser and D-Ala contents in different tissues in wild-type DAO+/+ mice with knockout mice DAO-/- and heterozygous DAO+/- mice, detailed overview; Mus musculus [Miyoshi 2009]
- intracellular activity of recombinant DAO in transformed Pichia pastoris, overview; Trigonopsis variabilis [Abad 2010]
- specific activity is highest at day 6 of embryonal development with 0.000323 U/mg protein; Danio rerio [Chen 2007]
- 0.0004 µmol/min/mg (specific activity in liver, at 37°C); Rattus norvegicus [Tanaka 2007]
- 0.00045 µmol/min/mg (specific activity in liver, at 37°C); Gallus gallus [Tanaka 2007]
- 0.0007 µmol/min/mg (specific activity in brain, at 37°C); Rattus norvegicus [Tanaka 2007]
- 0.0018 µmol/min/mg (cell-free extract from tadpoles, with 20 mM D-proline in 20 mM Tris-HCl (pH 8.5) at 37°C); Xenopus laevis [Soma 2013]
- 0.0082 µmol/min/mg (activity in F344 Fischer rat kidney); Rattus norvegicus [Konno 2009]
- 0.0106 µmol/min/mg (activity in Sprague-Dawley rat kidney); Rattus norvegicus [Konno 2009]
- 0.0135 µmol/min/mg (cell-free extract from adults with 20 mM D-proline in 20 mM Tris-HCl (pH 8.5) at 37°C); Xenopus laevis [Soma 2013]
- 0.014 µmol/min/mg (specific activity in kidney, at 37°C); Gallus gallus [Tanaka 2007]
- 0.087 µmol/min/mg (specific activity in kidney, at 37°C); Rattus norvegicus [Tanaka 2007]
- 0.15 µmol/min/mg; Sus scrofa [Pollegioni 1994]
- 0.165 µmol/min/mg (enzyme from adults after 3563fold purification, with 20 mM D-proline in 20 mM Tris-HCl (pH 8.5) at 37°C); Xenopus laevis [Soma 2013]
- 0.5 µmol/min/mg; Neurospora crassa [Rosenfeld 1977]
- 0.641 µmol/min/mg (enzyme from tadpoles after 3563fold purification, with 20 mM D-proline in 20 mM Tris-HCl (pH 8.5) at 37°C); Xenopus laevis [Soma 2013]
- 1.04 µmol/min/mg (D206A); Trigonopsis variabilis [Ju 1998]
- 104 µmol/min/mg (purified wild type enzyme, at 25°C); Rhodotorula toruloides [Boselli 2007]
- 112 µmol/min/mg (substrate D-isoleucine, 55°C, pH 8.0); Rasamsonia emersonii [Shimekake 2019]
- 139 µmol/min/mg; [Candida] boidinii [Yurimoto 2001]
- 16.71 µmol/min/mg (D206E); Trigonopsis variabilis [Ju 1998]
- 175 µmol/min/mg; Rhodotorula toruloides [Simonetta 1989]
- 18 µmol/min/mg; Homo sapiens [Kawazoe 2006]
- 18.61 µmol/min/mg (wild-type); Trigonopsis variabilis [Ju 1998]
- 180 µmol/min/mg (recombinant enzyme after 6fold purification, for D-methionine, at 30°C); Glutamicibacter protophormiae [Geueke 2007]
- 2.2 µmol/min/mg (recombinant Strep-tagged wild-type enzyme, substrates are D-methionine and 6-dichloroindophenolate, pH 7.5, 37°C); Trigonopsis variabilis [Mueller 2010]
- 2.6 µmol/min/mg (recombinant Strep-tagged mutant R101A, substrates are D-methionine and 6-dichloroindophenolate, pH 7.5, 37°C); Trigonopsis variabilis [Mueller 2010]
- 21.5 µmol/min/mg (mutant Y228L/R283G, substrate (1R)-1-phenylethan-1-amine, pH not specified in the publication, temperature not specified in the publication); Sus scrofa [Yasukawa 2020]
- 22.3 µmol/min/mg (purified recombinant mutant F54S, substrate cephalosporin C, pH 7.5, 22°C); Trigonopsis variabilis [Wong 2010]
- 244 µmol/min/mg; Chlorella vulgaris [Pistorius 1977]
- 26.4 µmol/min/mg (purified recombinant mutant F54A, substrate cephalosporin C, pH 7.5, 22°C); Trigonopsis variabilis [Wong 2010]
- 27 µmol/min/mg (immobiliuzed enzyme); Rhodotorula toruloides [Hsieh 2009]
- 293 µmol/min/mg; Cyprinus carpio [Sarower 2005]
- 30 µmol/min/mg (recombinant enzyme from crude extract, for D-methionine, at 30°C); Glutamicibacter protophormiae [Geueke 2007]
- 30.6 µmol/min/mg (purified recombinant mutant F54Y, substrate cephalosporin C, pH 7.5, 22°C); Trigonopsis variabilis [Wong 2010]
- 37 µmol/min/mg; Rhodotorula toruloides [Boselli 2002]
- 4.6 µmol/min/mg (recombinant polyethylene glycol-conjugated D-amino acid oxidase, at 25°C in 0.1 M Tris-HCl buffer (pH 8.2)); Sus scrofa [Fang 2008]
- 5 µmol/min/mg; Candida tropicalis [Yoshizawa 1986]
- 5.3 µmol/min/mg (native enzyme, at 25°C in 0.1 M Tris-HCl buffer (pH 8.2)); Sus scrofa [Fang 2008]
- 57.8 µmol/min/mg; Rhodotorula toruloides [Simonetta 1987]
- 59 µmol/min/mg (free enzyme); Rhodotorula toruloides [Hsieh 2009]
- 59 µmol/min/mg (immobilized enzyme, at 25°C); Rhodotorula toruloides [Wang 2008b]
- 6.41 µmol/min/mg (D206S); Trigonopsis variabilis [Ju 1998]
- 61 µmol/min/mg (immobilized enzyme, at 25°C); Trigonopsis variabilis [Wang 2008b]
- 70 µmol/min/mg (substrate D-isoleucine, 37°C, pH 8.0); Rasamsonia emersonii [Shimekake 2019]
- 72 µmol/min/mg (native enzyme, with D-alanine as substrate, at 37°C); Rhodotorula toruloides [Wang 2008a]
- 77 µmol/min/mg (double fusion enzyme, with D-alanine as substrate, at 37°C); Rhodotorula toruloides [Wang 2008a]
- 8 µmol/min/mg (purified recombinant enzyme); Homo sapiens [Romano 2009]
- 8.5 µmol/min/mg (purified recombinant wild-type enzyme, substrate cephalosporin C, pH 7.5, 22°C); Trigonopsis variabilis [Wong 2010]
- 8.8 µmol/min/mg; Sus scrofa [Yagi 1971]
- 86.6 µmol/min/mg; Trigonopsis variabilis [Pollegioni 1993b]
- 95 µmol/min/mg (native enzyme, with D-alanine as substrate, at 37°C); Trigonopsis variabilis [Wang 2008a]
- 96 µmol/min/mg (double fusion enzyme, with D-alanine as substrate, at 37°C); Trigonopsis variabilis [Wang 2008a]

Function:
- metabolism of extracellular D-serine and effects of D-serine metabolites with pathophysiological role of DAO, overexpression of DAO in astroglial cells induces the enhanced cytotoxicity, reaction product beta-hydroxypyruvate also induces cell death, comprising apoptosis, in the astroglial cell, but not in the other cells derived from liver and kidney, overview; Rattus norvegicus [Chung 2010]
- mutation R199W in the D-amino acid oxidase gene, DAO is associated with classical adult onset familial amyotrophic lateral sclerosis, FALS in a three generational FALS kindred, the 14.52 cMregiononchromosome 12q22-23 is linked to disease. Lentiviral-mediated expression of R199WDAO in primary motor neuron cultures causes increased TUNEL labeling. This effect also occurs in motor neurons cocultured on transduced astrocytes expressing R199W, indicating that the motor neuron cell death induced by this mutation is mediated by both cell autonomous and noncell autonomous processes; Homo sapiens [Mitchell 2010]
- phenotypes of mutant mice resulting from enhanced N-methyl-D-aspartate receptor function, accumulation of D-amino acids in the organs and body fluids of mutant mice, overview. Mutant mice lacking DAO do not show great abnormalities, but responses to the nociceptive stimuli are different between the mutant and wild-type mice. The function of NMDA receptors is enhanced in the mutant mice, with long-term potentiation in the CA1 area of hippocampus being augmented. Mutant mice display an anxiety-like behavior and have aminoaciduria; Mus musculus [Konno 2010]
- malfunction (a total loss of enzymatic activity is associated with the adult onset of familial amyotrophic lateral sclerosis. Altered enzyme expression levels and activity have been reported in schizophrenia); Homo sapiens [Sacchi 2012]
- malfunction (an increase in DAO expression in parts of the brain is involved in aberrant D-amino acid metabolism); Homo sapiens [Ono 2009]
- malfunction (increased level of D-serine resulting from decreased catalysis correct the performance of mice with deficient NMDAR glycine site activation in behavioral tasks relevant to the negative and cognitive symptoms of schizophrenia); Mus musculus [Labrie 2009a]
- malfunction (the DAAO risk gene is associated with schizophrenia, linkage between DAAO and schizophrenia in a severely affected subpopulation of schizophrenia patients, genotyping, expression analysis, and detailed overview); Homo sapiens [Habl 2009]
- metabolism (D-serine is synthesized from L-serine by serine racemase and degraded by D-amino acid oxidase in neurons, overview); Mus musculus, Rattus norvegicus [Konno 2010]
- physiological function (D-amino acid oxidase functions in metamorphosis); Xenopus laevis [Soma 2013]
- physiological function (D-amino acid oxidase is a FAD-containing flavoprotein that catalyzes the oxidative deamination of D-amino acids with O2 to generate the corresponding 2-oxo acids, along with H2O2 and NH3); Caenorhabditis elegans [Katane 2010b]
- physiological function (D-amino acid oxidase is an enzyme catalyzing oxidative deamination of neutral and polar D-amino acids. It plays a role in neuropathic pain, in spinal nerve ligation-induced mechanical allodynia, which is specifically blocked by sodium benzoate); Rattus norvegicus [Zhao 2009a]
- physiological function (DAAO is involved in the degradation of the gliotransmitter D-serine, an important modulator of NMDA-receptor-mediated neurotransmission. An increase in DAAO activity, yielding a decrease in D-serine concentration, is among the molecular mechanisms leading to the onset of schizophrenia susceptibility, overview); Homo sapiens [Caldinelli 2009]
- physiological function (DAAO plays a key role in the pathophysiology of schizophrenia); Homo sapiens [Romano 2009]
- physiological function (DAO is associated with schizophrenia. DAO modulates neurotransmission by metabolizing the D-serine, that binds to the coagonist-binding site of N-methyl-D-aspartate subtype of glutamate receptors and enhances the neurotransmission); Mus musculus [Konno 2010]
- physiological function (DAO is associated with schizophrenia. DAO modulates neurotransmission by metabolizing the D-serine, that binds to the coagonist-binding site of N-methyl-D-aspartate subtype of glutamate receptors and enhances the neurotransmission. DAO might be involved in D-serine-induced nephrotoxicity only in rats); Rattus norvegicus [Konno 2010]
- physiological function (DAO may regulate D-amino acid concentration by modulating the cerebrospinal fluid); Homo sapiens [Ono 2009]
- physiological function (expression of a D-amino acid oxidase gene from Schizosaccharomyces pombe in tobacco chloroplasts give rise to transplastomic ptdao plants that resemble wild-type plants in growth and appearance. Growth of ptdao cells is tolerant to D-alanine but inhibited by D-valine); Schizosaccharomyces pombe [Gisby 2012]
- physiological function (in human brain the flavoprotein D-amino acid oxidase is responsible for the degradation of the neuromodulator D-serine, an important effector of NMDA-receptor mediated neurotransmission); Homo sapiens [Caldinelli 2010]
- physiological function (physiological role of D-amino acids and DAAOs, regulation of the nervous system, hormone secretion, and other processes by D-amino acids, detailed overview); Homo sapiens, Sus scrofa, Trigonopsis variabilis, Rhodotorula toruloides [Khoronenkova 2008b]
- physiological function (the enzymatic function of DAAO is required for AHR activation by D-Trp and D-Tyr. DAAO catalyzes the production of aryl hydrocarbon receptor, AHR, agonists through the enzymatic conversion of D-tryptophan to indole-3-pyruvic acid, followed by nonenzymatic oxidation and condensation of indole-3-pyruvic acid is a critical step in the generation of receptor agonists by DAAO and aspartate aminotransferase, AST. Products of this process include the two agonists, 1,3-di(1H-indol-3-yl)propan-2-one and 1-(1H-indol-3-yl)-3-(3H-indol- 3-ylidene) propan-2-one, overview); Homo sapiens, Sus scrofa [Nguyen 2009]
- physiological function (the enzyme is involved in glutamate receptor function, reported associations with negative symptoms and with anxiety and depression, respectively); Homo sapiens [Wirgenes 2009]
- physiological function (the enzyme is involved in the conversion of cephalosporin C); Trigonopsis variabilis [Dib 2008]
- physiological function (the enzyme is involved in the development of schizophrenia, mechanism, overview); Homo sapiens [Abou El-Magd 2009]
- physiological function (the enzyme is part responsible for the significant increases in brain kynurenic acid levels seen under inflammatory conditions); Homo sapiens [Sacchi 2012]
- physiological function (the enzyme modulates the function of the N-methyl D-aspartate receptor contributing to the involvement of the receptor signalling in schizophrenia); Homo sapiens [Verrall 2009]
- physiological function (the enzyme plays a general role in protection at the mucosal surface. The enzyme is a microbiota-regulated host innate immune factor that modulates growth of both pathogens and commensals, primarily in the small intestine); Mus musculus [Sasabe 2016]
- physiological function spinal D-amino acid oxidase contributes to the pathogenesis of hyperalgesia; Rattus norvegicus [Zhao 2009b]
- physiological function the enzyme is involved in schizophrenia and amyotrophic lateral sclerosis; Homo sapiens [Sasabe 2014]

Expression:
- down-regulated (enzyme activity is reduced to one-third in the adult); Xenopus laevis [Soma 2013]
- up-regulated (DL-Ala induces the enzyme); Trigonopsis variabilis [Mueller 2010]
- up-regulated (L5/L6 spinal nerve ligation in the lumbar spinal cord increases the enzyme expression correlated with an increase in neuropathic pain, mechanical allodynia); Rattus norvegicus [Zhao 2009a]
- up-regulated (enzyme activity and expression are increased in schizophrenia patients); Homo sapiens [Pollegioni 2011]
- up-regulated (enzyme activity is increased until the final tadpole stage); Xenopus laevis [Soma 2013]
- up-regulated (enzyme expression is increased in schizophrenia); Homo sapiens [Verrall 2009]
- up-regulated (higher level of DAO expression is observed in schizophrenic choroid plexus epithelial cells than that in non-schizophrenic cases); Homo sapiens [Ono 2009]
- up-regulated (lactose induces the enzyme); Trigonopsis variabilis [Kim 2008]

Localisation:
- mitochondrion (matrix); Neurospora crassa [Rosenfeld 1977]
- nucleus; Homo sapiens [Halvey 2007]
- peroxisome; Candida tropicalis, [Candida] boidinii, Mus musculus, Arion ater, Achatina achatina, Oncorhynchus mykiss, Rhodotorula toruloides, Cyprinus carpio, Rattus norvegicus, Trigonopsis variabilis, Sus scrofa, Homo sapiens, Danio rerio, Caenorhabditis elegans [Yoshizawa 1986, Yurimoto 2001, Parveen 2001, Sarower 2003b, Pollegioni 2007a, Pollegioni 2007b, Chen 2007, Corvin 2007b, Ono 2009, Zhao 2009a, Abou El-Magd 2009, Wirgenes 2009, Romano 2009, Katane 2010b, Chung 2010, Sacchi 2012, Luks 2017]
- peroxisome (in kidney and hepatopancreas); Cyprinus carpio [Sarower 2003b]

Source tissue:
- D-serine occurs in the cerebral cortex, hippocampus, anterior olfactory nucleus, olfactory tubercle, and amygdale, D-serine tissue distribution, overview; Rattus norvegicus [Konno 2010]
- in situ hybridization and immunohistochemic determination; Homo sapiens, Rattus norvegicus [Ono 2009]
- no activity in liver. D-serine occurs in the cerebral cortex, hippocampus, anterior olfactory nucleus, olfactory tubercle, and amygdale, D-serine tissue distribution, overview; Mus musculus [Konno 2010]
- no activity in muscle; Cyprinus carpio [Sarower 2003a]
- not detected in brain; Gallus gallus [Tanaka 2007]
- not detected in the forebrain; Homo sapiens [Sacchi 2012]
- tissue-specific enzyme expression, overview; Rattus norvegicus [Konno 2009]
- adult; Xenopus laevis [Soma 2013]
- antennal gland (low activity); Procambarus clarkii [Sarower 2004]
- anterolateral system; Homo sapiens [Sasabe 2014]
- astrocyte; Mus musculus, Homo sapiens, Rattus norvegicus [Park 2006, Sacchi 2008, Konno 2010]
- astrocyte (in lower brain stem and cerebellum, as well as type-1 astrocytes from cerebral cortex and the cerebellum); Rattus norvegicus [Chung 2010]
- astroglial cell; Rattus norvegicus [Chung 2010]
- blood plasma; Mus musculus [Notarangelo 2015]
- body wall; Arion ater [Parveen 2001]
- brain; Cyprinus carpio, Mus musculus, Rattus norvegicus, Homo sapiens, Sus scrofa [Sarower 2003b, Hamase 2005, Park 2006, Tanaka 2007, Hashimoto 2007, Pollegioni 2007a, Corvin 2007b, Williams 2009, Hashimoto 2009, Labrie 2009a, Abou El-Magd 2009, Labrie 2009b, Caldinelli 2009, Konno 2010, Chung 2010, Caldinelli 2010, Sacchi 2012, Luks 2017, Sacchi 2013]
- brain (cerebellum and cortex); Rattus norvegicus [Smith 2009]
- brain (frontal cortex); Mus musculus [Hashimoto 2009]
- brain (gene expression of DAAO in a post-mortem study of elderly patients with schizophrenia and non-affected controls in both hemispheres differentiating between gray and white matter, overview); Homo sapiens [Habl 2009]
- brain (in choroid plexus epithelial cells and glial cells of rhombencephalon. Higher level of DAO expression is observed in schizophrenic choroid plexus epithelial cells than that in non-schizophrenic cases); Homo sapiens [Ono 2009]
- brain (in choroid plexus epithelial cells, glial cells of pons, medulla oblongata, and especially in Bergmann glia of cerebellum); Rattus norvegicus [Ono 2009]
- brain cortex; Rattus norvegicus, Homo sapiens [Adage 2008, Sacchi 2008, Yoshikawa 2008, Madeira 2008, Sacchi 2012]
- brain cortex (dorsolateral prefrontal cortex); Homo sapiens [Verrall 2007]
- C6 glioma cell (glioma cells); Rattus norvegicus [Chung 2010]
- central nervous system; Homo sapiens [Wirgenes 2009, Sasabe 2014]
- central nervous system (DAO is restricted to the lower brainstem, cerebellum and spinal cord, decreasing levels in the midbrain, the cortex and hippocampus); Rattus norvegicus [Zhao 2009a]
- cerebellum; Homo sapiens, Rattus norvegicus, Mus musculus [Verrall 2007, Yoshikawa 2008, Madeira 2008, Williams 2009, Miyoshi 2009, Sacchi 2012, Miyoshi 2012, Notarangelo 2015]
- cerebellum (Bermann glia); Rattus norvegicus [Ono 2009]
- cerebral cortex; Mus musculus, Homo sapiens [Miyoshi 2009, Miyoshi 2012, Sasabe 2014]
- cerebrospinal fluid; Mus musculus [Miyoshi 2012]
- commercial preparation; Sus scrofa [Nguyen 2009, Katane 2010a]
- commercial preparation (from kidney); Sus scrofa [Mora 2009]
- corpus striatum; Rattus norvegicus [Yoshikawa 2008]
- corticospinal tract; Homo sapiens [Sasabe 2014]
- crop; Arion ater [Parveen 2001]
- diencephalon; Rattus norvegicus [Yoshikawa 2008]
- digestive gland; Arion ater, Achatina achatina [Parveen 2001]
- embryo; Danio rerio [Chen 2007]
- epithelial cell; Sus scrofa [Abou El-Magd 2009]
- forebrain; Homo sapiens, Mus musculus [Sasabe 2014, Notarangelo 2015]
- gill; Mizuhopecten yessoensis [Sarower 2004]
- gill (low activity); Octopus vulgaris, Procambarus clarkii [Sarower 2004]
- glial cell; Homo sapiens [Sacchi 2012]
- glial cell (rat C6 glial cell overexpressing mouse D-amino acid oxidase designated as C6/DAO); Mus musculus [Park 2006]
- gut; Xenopus laevis [Soma 2013]
- H4TG cell (a derivative of the H4-IIE-C3 rat hepatoma cell line); Rattus norvegicus [Chung 2010]
- heart (lowest activity in heart); Xenopus laevis [Soma 2013]
- HEK-293 cell; Homo sapiens [Hin 2015]
- hepatocyte; Rattus norvegicus [Pollegioni 2007a]
- hepatoma cell line (101L cell); Homo sapiens [Nguyen 2009]

References:
[Simonetta 1989] Simonetta, M.P.; Pollegioni, L.; Casalin, P.; Curti, B.; Ronchi, S. Properties of D-amino-acid oxidase from Rhodotorula gracilis (1989), Eur. J. Biochem., 180, 199-204.
[Yoshizawa 1986] Yoshizawa, M.; Ueda, M.; Mozaffar, S.; Tanaka, A. Some properties of peroxisome-associated D-amino acid oxidase from Candida tropicalis (1986), Agric. Biol. Chem., 50, 2637-2638.
[Yagi 1971] Yagi, K. D-Amino acid oxidase and its complexes (hog kidney) (1971), Methods Enzymol., 17B, 608-622.
[Rosenfeld 1977] Rosenfeld, M.G.; Leiter, E.H. Isolation and characterization of a mitochondrial D-amino acid oxidase from Neurospora crassa (1977), Can. J. Biochem., 55, 66-74.
[Pistorius 1977] Pistorius, E.K.; Voss, H. A D-amino acid oxidase from Chlorella vulgaris (1977), Biochim. Biophys. Acta, 481, 395-406.
[Simonetta 1987] Simonetta, M.P.; Vanoni, M.A.; Casalin, P. Purification and properties of D-amino-acid oxidase, an inducible flavoenzyme from Rhodotorula gracilis (1987), Biochim. Biophys. Acta, 914, 136-142.
[Yurimoto 2001] Yurimoto, H.; Hasegawa, T.; Sakai, Y.; Kato, N.; Biosci. Biotechnol. Biochem. 65, 627-633 (2001) Characterization and high-level production of D-amino acid oxidase in Candida boidinii
[Ju 1998] Ju, S.S.; Lin, L.L.; Wang, W.C.; Hsu, W.H. A conserved aspartate is essential for FAD binding and catalysis in the D-amino acid oxidase from Trigonopsis variabilis (1998), FEBS Lett., 436, 119-122.
[Pollegioni 1994] Pollegioni, L.; Fukui, K.; Massey, V. Studies on the kinetic mechanism of pig kidney D-amino acid oxidase by site-directed mutagenesis of tyrosine 224 and tyrosine 228 (1994), J. Biol. Chem., 269, 31666-31673.
[Parveen 2001] Parveen, Z.; Large, A.; Grewal, N.; Lata, N.; Cancio, I.; Cajaraville, M.P.; Perry, C.J.; Connock, M.J. D-Aspartate oxidase and D-amino acid oxidase are localized in the peroxisomes of terrestrial gastropods (2001), Eur. J. Cell Biol., 80, 651-660.
[Pollegioni 1993b] Pollegioni, L.; Buto, S.; Tischer, W.; Ghisla, S.; Pilone, M.S. Characterization of D-amino acid oxidase from Trigonopsis variabilis (1993), Biochem. Mol. Biol. Int., 31, 709-717.
[Sarower 2003a] Sarower, M.G.; Okada, S.; Abe, H. Molecular characterization of D-amino acid oxidase from common carp Cyprinus carpio and its induction with exogenous free D-alanine (2003), Arch. Biochem. Biophys., 420, 121-129.
[Sarower 2005] Sarower, M.G.; Okada, S.; Abe, H. Catalytic and structural characteristics of carp hepatopancreas D-amino acid oxidase expressed in Escherichia coli (2005), Comp. Biochem. Physiol. B, 140, 417-425.
[Boselli 2002] Boselli, A.; Sacchi, S.; Job, V.; Pilone, M.S.; Pollegioni, L. Role of tyrosine 238 in the active site of Rhodotorula gracilis D-amino acid oxidase. A site-directed mutagenesis study (2002), Eur. J. Biochem., 269, 4762-4771.
[Sarower 2003b] Sarower, M.G.; Matsui, T.; Abe, H. Distribution and characteristics of D-amino acid and D-aspartate oxidases in fish tissues (2003), J. Exp. Zool. A, 295, 151-159.
[Sarower 2004] Sarower, M.G.; Matsui, T.; Abe, H. Distribution and substrate specificity of D-amino acid and D-aspartate oxidases in marine invertebrates (2004), Science Asia, 30, 335-340.
[Hamase 2005] Hamase, K.; Konno, R.; Morikawa, A.; Zaitsu, K. Sensitive determination of D-amino acids in mammals and the effect of D-amino-acid oxidase activity on their amounts (2005), Biol. Pharm. Bull., 28, 1578-1584.
[Park 2006] Park, H.K.; Shishido, Y.; Ichise-Shishido, S.; Kawazoe, T.; Ono, K.; Iwana, S.; Tomita, Y.; Yorita, K.; Sakai, T.; Fukui, K. Potential role for astroglial D-amino acid oxidase in extracellular D-serine metabolism and cytotoxicity (2006), J. Biochem., 139, 295-304.
[Kawazoe 2006] Kawazoe, T.; Tsuge, H.; Pilone, M.S.; Fukui, K. Crystal structure of human D-amino acid oxidase: context-dependent variability of the backbone conformation of the VAAGL hydrophobic stretch located at the si-face of the flavin ring (2006), Protein Sci., 15, 2708-2717.
[Tanaka 2007] Tanaka, H.; Yamamoto, A.; Ishida, T.; Horiike, K. Simultaneous measurement of D-serine dehydratase and d-amino acid oxidase activities by the detection of 2-oxo-acid formation with reverse-phase high-performance liquid chromatography (2007), Anal. Biochem., 362, 83-88.
[Verrall 2007] Verrall, L.; Walker, M.; Rawlings, N.; Benzel, I.; Kew, J.N.; Harrison, P.J.; Burnet, P.W. D-Amino acid oxidase and serine racemase in human brain: normal distribution and altered expression in schizophrenia (2007), Eur. J. Neurosci., 26, 1657-1669.
[Hashimoto 2007] Hashimoto, A.; Yoshikawa, M.; Andoh, H.; Yano, H.; Matsumoto, H.; Kawaguchi, M.; Oka, T.; Kobayashi, H. Effects of MK-801 on the expression of serine racemase and D-amino acid oxidase mRNAs and on the D-serine levels in rat brain (2007), Eur. J. Pharmacol., 555, 17-22.
[Halvey 2007] Halvey, P.J.; Hansen, J.M.; Johnson, J.M.; Go, Y.M.; Samali, A.; Jones, D.P. Selective oxidative stress in cell nuclei by nuclear-targeted D-amino acid oxidase (2007), Antioxid. Redox Signal., 9, 807-816.
[Geueke 2007] Geueke, B.; Weckbecker, A.; Hummel, W. Overproduction and characterization of a recombinant D-amino acid oxidase from Arthrobacter protophormiae (2007), Appl. Microbiol. Biotechnol., 74, 1240-1247.
[Boselli 2007] Boselli, A.; Piubelli, L.; Molla, G.; Pilone, M.S.; Pollegioni, L.; Sacchi, S. Investigating the role of active site residues of Rhodotorula gracilis D-amino acid oxidase on its substrate specificity (2007), Biochimie, 89, 360-368.
[Kim 2008] Kim, S.; Kim, N.; Shin, C.; Kim, C. Optimization of culture condition for the production of D-amino acid oxidase in a recombinant Escherichia coli (2008), Biotechnol. Bioprocess Eng., 13, 144-149.
[Wang 2008a] Wang, S.J.; Yu, C.Y.; Lee, C.K.; Chern, M.K.; Kuan, I.C. Subunit fusion of two yeast D-amino acid oxidases enhances their thermostability and resistance to H2O2 (2008), Biotechnol. Lett., 30, 1415-1422.
[Wang 2008b] Wang, S.J.; Yu, C.Y.; Kuan, I.C. Stabilization of native and double D-amino acid oxidases from Rhodosporidium toruloides and Trigonopsis variabilis by immobilization on streptavidin-coated magnetic beads (2008), Biotechnol. Lett., 30, 1973-1981.
[Pollegioni 2007a] Pollegioni, L.; Piubelli, L.; Sacchi, S.; Pilone, M.S.; Molla, G. Physiological functions of D-amino acid oxidases: from yeast to humans (2007), Cell. Mol. Life Sci., 64, 1373-1394.
[Pollegioni 2007b] Pollegioni, L.; Sacchi, S.; Caldinelli, L.; Boselli, A.; Pilone, M.S.; Piubelli, L.; Molla, G. Engineering the properties of D-amino acid oxidases by a rational and a directed evolution approach (2007), Curr. Protein Pept. Sci., 8, 600-618.
[Adage 2008] Adage, T.; Trillat, A.C.; Quattropani, A.; Perrin, D.; Cavarec, L.; Shaw, J.; Guerassimenko, O.; Giachetti, C.; Greco, B.; Chumakov, I.; Halazy, S.; Roach, A.; Zaratin, P. In vitro and in vivo pharmacological profile of AS057278, a selective D-amino acid oxidase inhibitor with potential anti-psychotic properties (2008), Eur. Neuropsychopharmacol., 18, 200-214.
[Chen 2007] Chen, Y.; Chen, W.; Wang, Y.; Huang, M.; Chern, M. Spatiotemporal expression of zebrafish D-amino acid oxidase during early embryogenesis (2007), Fish Physiol. Biochem., 33, 73-80.
[Fang 2008] Fang, J.; Deng, D.; Nakamura, H.; Akuta, T.; Qin, H.; Iyer, A.K.; Greish, K.; Maeda, H. Oxystress inducing antitumor therapeutics via tumor-targeted delivery of PEG-conjugated D-amino acid oxidase (2008), Int. J. Cancer, 122, 1135-1144.
[Sacchi 2008] Sacchi, S.; Bernasconi, M.; Martineau, M.; Mothet, J.P.; Ruzzene, M.; Pilone, M.S.; Pollegioni, L.; Molla, G. pLG72 modulates intracellular D-serine levels through its interaction with D-amino acid oxidase: Effect on schizophrenia susceptibility (2008), J. Biol. Chem., 283, 22244-22256.
[Yoshikawa 2008] Yoshikawa, M.; Shinomiya, T.; Takayasu, N.; Tsukamoto, H.; Kawaguchi, M.; Kobayashi, H.; Oka, T.; Hashimoto, A. Long-term treatment with morphine increases the D-serine content in the rat brain by regulating the mRNA and protein expressions of serine racemase and D-amino acid oxidase (2008), J. Pharmacol. Sci., 107, 270-276.
[Corvin 2007b] Corvin, A.; Donohoe, G.; McGhee, K.; Murphy, K.; Kenny, N.; Schwaiger, S.; Nangle, J.M.; Morris, D.; Gill, M. D-amino acid oxidase (DAO) genotype and mood symptomatology in schizophrenia (2007), Neurosci. Lett., 426, 97-100.
[Madeira 2008] Madeira, C.; Freitas, M.E.; Vargas-Lopes, C.; Wolosker, H.; Panizzutti, R. Increased brain D-amino acid oxidase (DAAO) activity in schizophrenia (2008), Schizophr. Res., 101, 76-83.
[Konno 2009] Konno, R.; Okamura, T.; Kasai, N.; Summer, K.H.; Niwa, A. Mutant rat strain lacking D-amino-acid oxidase (2009), Amino Acids, 37, 367-375.
[Mora 2009] Mora, M.F.; Giacomelli, C.E.; Garcia, C.D. Interaction of D-amino acid oxidase with carbon nanotubes: implications in the design of biosensors (2009), Anal. Chem., 81, 1016-1022.
[Williams 2009] Williams, M. Commentary: genome-based CNS drug discovery: D-amino acid oxidase (DAAO) as a novel target for antipsychotic medications: progress and challenges (2009), Biochem. Pharmacol., 78, 1360-1365.
[Khoronenkova 2008b] Khoronenkova, S.V.; Tishkov, V.I. D-amino acid oxidase: physiological role and applications (2008), Biochemistry (Moscow), 73, 1511-1518.
[Hashimoto 2009] Hashimoto, K.; Fujita, Y.; Horio, M.; Kunitachi, S.; Iyo, M.; Ferraris, D.; Tsukamoto, T. Co-administration of a D-amino acid oxidase inhibitor potentiates the efficacy of D-serine in attenuating prepulse inhibition deficits after administration of dizocilpine (2009), Biol. Psychiatry, 65, 1103-1106.
[Hsieh 2009] Hsieh, H.C.; Kuan, I.C.; Lee, S.L.; Tien, G.Y.; Wang, Y.J.; Yu, C.Y. Stabilization of D-amino acid oxidase from Rhodosporidium toruloides by immobilization onto magnetic nanoparticles (2009), Biotechnol. Lett., 31, 557-563.
[Dib 2008] Dib, I.; Nidetzky, B. The stabilizing effects of immobilization in D-amino acid oxidase from Trigonopsis variabilis (2008), BMC Biotechnol., 8, 72.
[Nguyen 2009] Nguyen, L.P.; Hsu, E.L.; Chowdhury, G.; Dostalek, M.; Guengerich, F.P.; Bradfield, C.A. D-amino acid oxidase generates agonists of the aryl hydrocarbon receptor from D-tryptophan (2009), Chem. Res. Toxicol., 22, 1897-1904.
[Labrie 2009a] Labrie, V.; Wang, W.; Barger, S.W.; Baker, G.B.; Roder, J.C.; Genes Brain Behav. 9, 11-25 (2009) Genetic loss of D-amino acid oxidase activity reverses schizophrenia-like phenotypes in mice
[Miyoshi 2009] Miyoshi, Y.; Hamase, K.; Tojo, Y.; Mita, M.; Konno, R.; Zaitsu, K. Determination of D-serine and D-alanine in the tissues and physiological fluids of mice with various D-amino-acid oxidase activities using two-dimensional high-performance liquid chromatography with fluorescence detection (2009), J. Chromatogr. B, 877, 2506-2512.
[Ono 2009] Ono, K.; Shishido, Y.; Park, H.K.; Kawazoe, T.; Iwana, S.; Chung, S.P.; Abou El-Magd, R.M.; Yorita, K.; Okano, M.; Watanabe, T.; Sano, N.; Bando, Y.; Arima, K.; Sakai, T.; Fukui, K. Potential pathophysiological role of D-amino acid oxidase in schizophrenia: immunohistochemical and in situ hybridization study of the expression in human and rat brain (2009), J. Neural Transm., 116, 1335-1347.
[Habl 2009] Habl, G.; Zink, M.; Petroianu, G.; Bauer, M.; Schneider-Axmann, T.; von Wilmsdorff, M.; Falkai, P.; Henn, F.A.; Schmitt, A. Increased D-amino acid oxidase expression in the bilateral hippocampal CA4 of schizophrenic patients: a post-mortem study (2009), J. Neural Transm., 116, 1657-1665.
[Smith 2009] Smith, S.M.; Uslaner, J.M.; Yao, L.; Mullins, C.M.; Surles, N.O.; Huszar, S.L.; McNaughton, C.H.; Pascarella, D.M.; Kandebo, M.; Hinchliffe, R.M.; Sparey, T.; Brandon, N.J.; Jones, B.; Venkatraman, S.; Young, M.B.; Sachs, N.; Jacobson, M.A.; Hutson, P.H. The behavioral and neurochemical effects of a novel D-amino acid oxidase inhibitor compound 8 [4H-thieno [3,2-b]pyrrole-5-carboxylic acid] and D-serine (2009), J. Pharmacol. Exp. Ther., 328, 921-930.
[Zhao 2009a] Zhao, W.J.; Gao, Z.Y.; Wei, H.; Nie, H.Z.; Zhao, Q.; Zhou, X.J.; Wang, Y.X. Spinal D-amino acid oxidase contributes to neuropathic pain in rats (2009), J. Pharmacol. Exp. Ther., 332, 248-254.
[Abou El-Magd 2009] Abou El-Magd, R.; Park, H.; Kawazoe, T.; Iwana, S.; Ono, K.; Chung, S.; Miyano, M.; Yorita, K.; Sakai, T.; Fukui, K.; J. Psychopharmacol. (Oxford) 2009, 1-13 (2009) The effect of risperidone on D-amino acid oxidase activity as a hypothesis for a novel mechanism of action in the treatment of schizophrenia
[Verrall 2009] Verrall, L.; Burnet, P.W.; Betts, J.F.; Harrison, P.J. The neurobiology of D-amino acid oxidase and its involvement in schizophrenia (2009), Mol. Psychiatry, 15, 122-137.
[Wirgenes 2009] Wirgenes, K.V.; Djurovic, S.; Agartz, I.; Jonsson, E.G.; Werge, T.; Melle, I.; Andreassen, O.A. Dysbindin and D-amino-acid-oxidase gene polymorphisms associated with positive and negative symptoms in schizophrenia (2009), Neuropsychobiology, 60, 31-36.
[Zhao 2009b] Zhao, W.J.; Nie, H.Z.; Gao, Z.Y.; Zhao, Q.; Yin, M. Spinal D-amino acid oxidase contributes to the pathogenesis of hyperalgesia in the rat formalin test (2009), Neuroscience, 28, 0000.
[Labrie 2009b] Labrie, V.; Clapcote, S.J.; Roder, J.C.; Pharmacol. Biochem. Behav. 91, 610-620 (2009) Mutant mice with reduced NMDA-NR1 glycine affinity or lack of D-amino acid oxidase function exhibit altered anxiety-like behaviors
[Romano 2009] Romano, D.; Molla, G.; Pollegioni, L.; Marinelli, F. Optimization of human D-amino acid oxidase expression in Escherichia coli (2009), Protein Expr. Purif., 68, 72-78.
[Caldinelli 2009] Caldinelli, L.; Molla, G.; Sacchi, S.; Pilone, M.S.; Pollegioni, L. Relevance of weak flavin binding in human D-amino acid oxidase (2009), Protein Sci., 18, 801-810.
[Mueller 2010] Mueller, M.; Kratzer, R.; Schiller, M.; Slavica, A.; Rechberger, G.; Kollroser, M.; Nidetzky, B. The role of Cys108 in Trigonopsis variabilis D-amino acid oxidase examined through chemical oxidation studies and point mutations C108S and C108D (2010), Biochim. Biophys. Acta, 1804, 1483-1491.
[Katane 2010a] Katane, M.; Saitoh, Y.; Hanai, T.; Sekine, M.; Furuchi, T.; Koyama, N.; Nakagome, I.; Tomoda, H.; Hirono, S.; Homma, H. Thiolactomycin inhibits D-aspartate oxidase: a novel approach to probing the active site environment (2010), Biochimie, 92, 1371-1378.
[Katane 2010b] Katane, M.; Saitoh, Y.; Seida, Y.; Sekine, M.; Furuchi, T.; Homma, H.; Chem. Biodivers. 7, 1424-1434 (2010) Comparative characterization of three D-aspartate oxidases and one D-amino acid oxidase from Caenorhabditis elegans
[Konno 2010] Konno, R.; Hamase, K.; Maruyama, R.; Zaitsu, K. Mutant mice and rats lacking D-amino acid oxidase (2010), Chem. Biodivers., 7, 1450-1458.
[Chung 2010] Chung, S.P.; Sogabe, K.; Park, H.K.; Song, Y.; Ono, K.; Abou El-Magd, R.M.; Shishido, Y.; Yorita, K.; Sakai, T.; Fukui, K. Potential cytotoxic effect of hydroxypyruvate produced from D-serine by astroglial D-amino acid oxidase (2010), J. Biochem., 148, 743-753.
[Abad 2010] Abad, S.; Nahalka, J.; Bergler, G.; Arnold, S.A.; Speight, R.; Fotheringham, I.; Nidetzky, B.; Glieder, A. Stepwise engineering of a Pichia pastoris D-amino acid oxidase whole cell catalyst (2010), Microb. Cell Fact., 9, 24.
[Wong 2010] Wong, K.S.; Fong, W.P.; Tsang, P.W. A single Phe54Tyr substitution improves the catalytic activity and thermostability of Trigonopsis variabilis D-amino acid oxidase (2010), New Biotechnol., 27, 78-84.
[Mitchell 2010] Mitchell, J.; Paul, P.; Chen, H.J.; Morris, A.; Payling, M.; Falchi, M.; Habgood, J.; Panoutsou, S.; Winkler, S.; Tisato, V.; Hajitou, A.; Smith, B.; Vance, C.; Shaw, C.; Mazarakis, N.D.; de Belleroche, J. Familial amyotrophic lateral sclerosis is associated with a mutation in D-amino acid oxidase (2010), Proc. Natl. Acad. Sci. USA, 107, 7556-7561.
[Caldinelli 2010] Caldinelli, L.; Molla, G.; Bracci, L.; Lelli, B.; Pileri, S.; Cappelletti, P.; Sacchi, S.; Pollegioni, L. Effect of ligand binding on human D-amino acid oxidase: implications for the development of new drugs for schizophrenia treatment (2010), Protein Sci., 19, 1500-1512.
[Sacchi 2012] Sacchi, S.; Caldinelli, L.; Cappelletti, P.; Pollegioni, L.; Molla, G. Structure-function relationships in human D-amino acid oxidase (2012), Amino Acids, 43, 1833-1850.
[Miyoshi 2012] Miyoshi, Y.; Konno, R.; Sasabe, J.; Ueno, K.; Tojo, Y.; Mita, M.; Aiso, S.; Hamase, K. Alteration of intrinsic amounts of D-serine in the mice lacking serine racemase and D-amino acid oxidase (2012), Amino Acids, 43, 1919-1931.
[Soma 2013] Soma, H.; Furuya, R.; Kaneko, R.; Tsukamoto, A.; Sirasu, K.; Tanigawa, M.; Nagata, Y. D-Amino acid oxidase and presence of D-proline in Xenopus laevis (2013), Comp. Biochem. Physiol. B, 166, 165-171.
[Gisby 2012] Gisby, M.F.; Mudd, E.A.; Day, A.; Plant Physiol. 160, 2219-2226 (2012) Growth of transplastomic cells expressing D-amino acid oxidase in chloroplasts is tolerant to D-alanine and inhibited by D-valine
[Pollegioni 2011] Pollegioni, L.; Molla, G. New biotech applications from evolved D-amino acid oxidases (2011), Trends Biotechnol., 29, 276-283.
[Luks 2017] Luks, L.; Sacchi, S.; Pollegioni, L.; Dietrich, D.R. Novel insights into renal D-amino acid oxidase accumulation propiverine changes DAAO localization and peroxisomal size in vivo (2017), Arch. Toxicol., 91, 427-437 .
[Sacchi 2013] Sacchi, S. D-Serine metabolism new insights into the modulation of D-amino acid oxidase activity (2013), Biochem. Soc. Trans., 41, 1551-1556 .
[Sasabe 2014] Sasabe, J.; Suzuki, M.; Imanishi, N.; Aiso, S. Activity of D-amino acid oxidase is widespread in the human central nervous system (2014), Front. Synaptic Neurosci., 6, 14 .
[Hin 2015] Hin, N.; Duvall, B.; Ferraris, D.; Alt, J.; Thomas, A.G.; Rais, R.; Rojas, C.; Wu, Y.; Wozniak, K.M.; Slusher, B.S.; Tsukamoto, T. 6-Hydroxy-1,2,4-triazine-3,5(2H,4H)-dione derivatives as novel D-amino acid oxidase inhibitors (2015), J. Med. Chem., 58, 7258-7272 .
[Notarangelo 2015] Notarangelo, F.M.; Wang, X.D.; Horning, K.J.; Schwarcz, R. Role of D-amino acid oxidase in the production of kynurenine pathway metabolites from D-tryptophan in mice (2015), J. Neurochem., 136, 804-814.
[Sasabe 2016] Sasabe, J.; Miyoshi, Y.; Rakoff-Nahoum, S.; Zhang, T.; Mita, M.; Davis, B.M.; Hamase, K.; Waldor, M.K. Interplay between microbial D-amino acids and host D-amino acid oxidase modifies murine mucosal defence and gut microbiota (2016), Nat. Microbiol., 1, 16125 .
[Yasukawa 2020] Yasukawa, K.; Kawahara, N.; Motojima, F.; Nakano, S.; Asano, Y. Porcine kidney D-amino acid oxidase-derived R-amine oxidases with new substrate specificities (2020), Enzymes, 47, 117-136 .
[Shimekake 2019] Shimekake, Y.; Furuichi, T.; Abe, K.; Kera, Y.; Takahashi, S. A novel thermostable D-amino acid oxidase of the thermophilic fungus Rasamsonia emersonii strain YA (2019), Sci. Rep., 9, 11948 .